Schematic display of the molecular interactions of apoptosis related molecules in dental apoptosis indicating the central position of the mitochondria pathway, which has been shown to be essential
Apoptotic Signaling in Mouse Odontogenesis. Eva Matalova, et al. OMICS. 2012 Jan;16(1-2):60-70. PMC3275810, F2

Schematic display of the molecular interactions of apoptosis related molecules in dental apoptosis indicating the central position of the mitochondria pathway, which has been shown to be essential. Ligand binding to the corresponding membrane receptor and consequent conformation changes starts activation of the initiator caspases, such as caspase-8, which in turn, cleaves effector caspases, such as caspase-3. However, effector caspases can be activated also by the mitochondria pathways starting with release of cytochrome c and formation of the apoptosome (cytochrome c+Apaf-1+caspase-9). Both pathways are interconnected by tBid and can be modulated by Bcl-2 family members (Bax, Bcl-2) and apoptosis inhibitors, such as FLIP or XIAP. Increased levels of the cyclin dependent kinase inhibitor p21 and decreased level of NF-kappa B supports commitment of the cell to apoptosis.

Candidate Homo sapiens genes, from OCR of the figure and alias matching: EDA, EDAR, FADD, XIAP, BAX
